Target: CatSper1
Class: voltage-gated ion channel
Family: CatSper and Two-Pore channels (TPC)
Genes: human CATSPER1; mouse Catsper1; rat Catsper1

Ligands:
- Endogenous: PGE1 (activator, full agonist, non-selective; pEC50 6.3; human; PMID 21412339)
- Endogenous: PGE2 (activator, full agonist, non-selective; pEC50 6.3; human; PMID 21412339)
- Endogenous: progesterone (activator, full agonist, non-selective; pEC50 8.0-8.1; human; PMID 21412339, 21412338)
- Endogenous: PGF1α (activator, full agonist, non-selective; pEC50 6.3; human; PMID 21412339)
- Approved drug: mibefradil (channel blocker, inhibition, selective; pIC50 4.4-4.5; human; PMID 21412338)
- Cd2+ (channel blocker, inhibition, non-selective; pIC50 3.7; mouse; PMID 16467839)
- HC-056456 (channel blocker, non-selective; pIC50 4.7; human; PMID 19718436)
- NNC55-0396 (channel blocker, inhibition, selective; pIC50 5.7; human; PMID 21412339, 21412338)
- NNC55-0396 (channel blocker, inhibition; pIC50 5.6; mouse; PMID 21412339)
- Ni2+ (channel blocker, inhibition, non-selective; pIC50 3.5; mouse; PMID 16467839)
- ruthenium red (channel blocker, inhibition, non-selective; pIC50 5.0; mouse; PMID 16467839)

Rank order of potency: CatSper1 is constitutively active, weakly facilitated by membrane depolarisation, strongly augmented by intracellular alkalinisation. In human, but not mouse, progesterone (EC50 ~ 8 nM) also potentiates the CatSper current (ICatSper). (Human)